Type: synthetic organic

Targets:
BGT1 [SLC6A12] (inhibitor, inhibition, selective; pIC50 4.9; human)
GAT1 [SLC6A1] (inhibitor, inhibition, selective; pIC50 4.9-5.7; human)

Ligand: (R/S) EF-1500